MNXR177494: 3-oxo-palmitoyl-[acyl-carrier protein] reductase

Reaction: O-(S-3R-hydroxyhexadecanoylpantetheine-4'-phosphoryl)-L-serine residue (MNXM12847) + NADP(+) (MNXM5) = 3-oxohexadecanoyl-acp (MNXM728603) + NADPH (MNXM738702)
Not balanced or not checked.
EC numbers: 1.1.1.100 (3-oxoacyl-[acyl-carrier-protein] reductase)

The same reaction in each source database:
- ModelSEED rxn25649 (3-oxo-palmitoyl-[acyl-carrier protein] reductase; RXN-9540.c): NADP + R-3-Hydroxypalmitoyl-ACPs = NADPH + H+ + 3-oxohexadecanoyl-acp
